Organism: Campylobacter jejuni (strain RM1221)

Sub-pathway: 3-deoxy-D-manno-octulosonate from D-ribulose 5-phosphate
Step 2 of 3: 2-dehydro-3-deoxyphosphooctonate aldolase, gene kdsA (CJE0433), UniProt Q5HW83, EC 2.5.1.55
  D-arabinose 5-phosphate + phosphoenolpyruvate + H2O = 3-deoxy-alpha-D-manno-2-octulosonate-8-phosphate + phosphate [RHEA:14053]
  Location: Cytoplasm
  Evidence for the pathway: by sequence model

Pathway: 3-deoxy-D-manno-octulosonate biosynthesis (carbohydrate biosynthesis) in Campylobacter jejuni (strain RM1221).
